A KEGG ortholog group

Reactions catalysed:
4-Amino-5-hydroxymethyl-2-methylpyrimidine diphosphate + 4-Methyl-5-(2-phosphooxyethyl)thiazole <=> Diphosphate + Thiamin monophosphate (R03223)
ATP + 4-Amino-5-hydroxymethyl-2-methylpyrimidine <=> ADP + 4-Amino-2-methyl-5-(phosphooxymethyl)pyrimidine (R03471)
ATP + 4-Amino-2-methyl-5-(phosphooxymethyl)pyrimidine <=> ADP + 4-Amino-5-hydroxymethyl-2-methylpyrimidine diphosphate (R04509)
4-Amino-5-hydroxymethyl-2-methylpyrimidine diphosphate + 2-(2-Carboxy-4-methylthiazol-5-yl)ethyl phosphate <=> Thiamin monophosphate + Diphosphate + CO2 (R10712)

Pathways:
Thiamine metabolism (map00730)
Metabolic pathways (map01100)
Biosynthesis of cofactors (map01240)

Modules:
Thiamine biosynthesis, prokaryotes, AIR (+ DXP/tyrosine) => TMP/TPP (M00127)
Thiamine biosynthesis, plants, AIR (+ NAD+) => TMP/thiamine/TPP (M00897)
Thiamine salvage pathway, HMP/HET => TMP (M00899)

Functional classification:
Enzymes > 2. Transferases > 2.5  Transferring alkyl or aryl groups, other than methyl groups > 2.5.1  Transferring alkyl or aryl groups, other than methyl groups (only sub-subclass identified to date) > 2.5.1.3  thiamine phosphate synthase
Enzymes > 2. Transferases > 2.7  Transferring phosphorus-containing groups > 2.7.1  Phosphotransferases with an alcohol group as acceptor > 2.7.1.49  hydroxymethylpyrimidine kinase
Enzymes > 2. Transferases > 2.7  Transferring phosphorus-containing groups > 2.7.4  Phosphotransferases with a phosphate group as acceptor > 2.7.4.7  phosphooxymethylpyrimidine kinase

This ortholog is hydroxymethylpyrimidine kinase / phosphomethylpyrimidine kinase / thiamine-phosphate diphosphorylase.
KEGG ortholog K14153
Symbol: thiDE
EC: 2.7.1.49, 2.7.4.7, 2.5.1.3

Genes in model organisms:
Arabidopsis thaliana (thale cress): TH1
Oryza sativa japonica (Japanese rice): OsJ_35490

Cross-references:
COG: COG0351 COG0352
GO: 0008902 0008972 0004789

References:
Rodionov DA et al. Reconstruction of regulatory and metabolic pathways in metal-reducing delta-proteobacteria. Genome Biol 5:R90 (2004) doi:10.1186/gb-2004-5-11-r90
